L-proline degradation into L-glutamate in Mus musculus (Mouse)

Class: Amino-acid degradation

Sub-pathway: L-glutamate from L-proline
Step 1 of 2: Proline dehydrogenase 1, mitochondrial, gene Prodh, UniProt Q9WU79, EC 1.5.5.2
  L-proline + a quinone = (S)-1-pyrroline-5-carboxylate + a quinol + H(+) [RHEA:23784]
  Cofactors: FAD
  Location: Mitochondrion matrix
Step 2 of 2: Delta-1-pyrroline-5-carboxylate dehydrogenase, mitochondrial, gene Aldh4a1, UniProt Q8CHT0, EC 1.2.1.88
  L-glutamate 5-semialdehyde + NAD(+) + H2O = L-glutamate + NADH + 2 H(+) [RHEA:30235]
  Location: Mitochondrion matrix
